A KEGG ortholog group

Reactions catalysed:
* 5-Methoxybenzimidazole <=> 5-Methoxy-6-methylbenzimidazole (R12855)

Pathways:
* Porphyrin metabolism (map00860)
* Metabolic pathways (map01100)

This ortholog is 5-methoxybenzimidazole methyltransferase.
KEGG ortholog K25498
Symbol: bzaD
